# imidazole-4-acetate:5-phosphoribosyl-diphosphate ligase (ADP- and pyrophosphate- forming)
KEGG reaction R04068

Equation
ATP + Imidazole-4-acetate + 5-Phospho-alpha-D-ribose 1-diphosphate + H2O <=> ADP + Orthophosphate + 1-(5-Phosphoribosyl)imidazole-4-acetate + Diphosphate

Compounds
- H2O (C00001, H2O)
- ATP (C00002, C10H16N5O13P3)
- ADP (C00008, C10H15N5O10P2)
- Orthophosphate (C00009, H3PO4)
- Diphosphate (C00013, H4P2O7)
- 5-Phospho-alpha-D-ribose 1-diphosphate (C00119, C5H13O14P3)
- Imidazole-4-acetate (C02835, C5H6N2O2)
- 1-(5-Phosphoribosyl)imidazole-4-acetate (C04437, C10H15N2O9P)

Substrate-product pairs
- ATP / ADP (RC00002)
- Imidazole-4-acetate / 1-(5-Phosphoribosyl)imidazole-4-acetate (RC01067)

Pathways
- Histidine metabolism (map00340)

Enzymes
- imidazoleacetate---phosphoribosyldiphosphate ligase (EC 6.3.4.8)

Cross-references
- RHEA: 16488
